triphenyltin chloride
Danio rerio, Comparative Toxicogenomics Database, MeSH C012594

Triphenyltin chloride affects the expression of mRNA:
- crhb, cyp1b1, cyp1c1, dio1, dio2, slc5a5, sult1st1, tg, tpo, tshba, ugt1ab (PMID 32525014)

Triphenyltin chloride results in decreased expression of mRNA:
- cyp19a1a, cyp19a1b, cyp1a, gpx1a, gstp1.2, slc5a5, thraa, thrb, ttr (PMID 32525014)

Triphenyltin chloride results in increased expression of mRNA:
- abcc4, crhb, tpo (PMID 32525014)

Triphenyltin chloride results in decreased activity of protein:
- gstp1.2, gstr (PMID 31706034)

Interactions in context:
- triphenyltin chloride binds to and results in increased activity of AR protein (PMID 33049310)
- triphenyltin chloride binds to and results in decreased activity of ESR1 protein (PMID 33049310)
- triphenyltin chloride binds to and results in decreased activity of ESR2A protein (PMID 33049310)
- triphenyltin chloride binds to and results in increased activity of THRAA protein (PMID 33049310)

Effects on cell and tissue processes:
- triphenyltin chloride affects estrogen metabolic process, in Body Regions (PMID 32525014)
- [triphenyltin chloride affects estrogen metabolic process] which results in decreased abundance of Estradiol, in Body Regions (PMID 32525014)
- triphenyltin chloride affects thyroid hormone metabolic process, in Body Regions (PMID 32525014)
- [triphenyltin chloride affects thyroid hormone metabolic process] which affects the abundance of Thyroxine, in Body Regions (PMID 32525014)
- [triphenyltin chloride affects thyroid hormone metabolic process] which results in decreased abundance of Triiodothyronine, in Body Regions (PMID 32525014)
